mf regulated mTOR signaling pathway in human DC
Microfilariae of Brugia malayi Inhibit the mTOR Pathway and Induce Autophagy in Human Dendritic Cells. Prakash Babu Narasimhan, et al. Infect Immun. 2016 Sep;84(9):2463-2472. PMC4995918, FIG 2

mf regulated mTOR signaling pathway in human DC. Ingenuity pathway analyses of 1,394 proteins identified in all four donors resulted in identification of mTOR and its related pathways (eIF2 and p70S6K) as significantly regulated by mf in human DC; downregulated proteins are illustrated in green and upregulated proteins in red. See also Table S2 in the supplemental material.

Automatic matches of the figure's words to Homo sapiens gene names (unchecked): MTOR, INSR, IRS1, PDK1, TSC1, TSC2, PC, RHEB, EIF4B, RICTOR, EIF4E, RHO, RPS6, ELF3
